Reaction: L-dehydroascorbic acid + 2 glutathione = glutathione disulfide + H(+) + L-ascorbate
Mass and charge balanced.
Compounds:
- L-dehydroascorbic acid (MNXM1108062; chebi:27956), C6H6O6, charge 0, SMILES O=C1O[C@H]([C@@H](O)CO)C(=O)C1=O
- glutathione (MNXM490899; chebi:57925), C10H16N3O6S, charge -1, SMILES [NH3+][C@@H](CCC(=O)N[C@@H](CS)C(=O)NCC(=O)[O-])C(=O)[O-]
- glutathione disulfide (MNXM1371191; chebi:58297), C20H30N6O12S2, charge -2, SMILES [NH3+][C@@H](CCC(=O)N[C@@H](CSSC[C@H](NC(=O)CC[C@H]([NH3+])C(=O)[O-])C(=O)NCC(=O)[O-])C(=O)NCC(=O)[O-])C(=O)[O-]
- H(+) (MNXM1; mnx:PROTON), H, charge 1, SMILES [H+]
- L-ascorbate (MNXM727871; chebi:38290), C6H7O6, charge -1, SMILES O=C1O[C@H]([C@@H](O)CO)C([O-])=C1O

The same reaction in each source database:
- BiGG: Oxidized glutathione + H+ + L-Ascorbate = 2 Reduced glutathione + Dehydroascorbate
- BiGG: Oxidized glutathione + L-Ascorbate = 2 Reduced glutathione + Dehydroascorbate
- BiGG: L-Ascorbate + Oxidized glutathione = Dehydroascorbate + 2 Reduced glutathione
- KEGG: Dehydroascorbate + 2 Glutathione <=> Glutathione disulfide + Ascorbate
- SABIO-RK: 2 Reduced glutathione + Dehydroascorbate = L-Ascorbate + Oxidized glutathione
- ModelSEED: 2 GSH + Dehydroascorbate = L-Ascorbate + H+ + Oxidized glutathione
- VMH: dehydroascorbide(1-) + 2 Reduced glutathione => h + L-ascorbate + Oxidized glutathione

Names: Dehydroascorbate oxidoreductase; Glutathione dehydrogenase (dehydroascorbate reductase); Glutathione:dehydroascorbate oxidoreductase; glutathione:dehydroascorbate oxidoreductase; DHA reductase; GDOR; Glutathione dehydrogenase (ascorbate); R01108; dehydroascorbate reductase; dehydroascorbic acid reductase; dehydroascorbic reductase; glutathione dehydroascorbate reductase; glutathione dehydrogenase (ascorbate); glutathione:dehydroascorbic acid oxidoreductase; 1.8.5.1-RXN.d; rxn28_m
EC numbers: 1.8.5.1 (glutathione dehydrogenase (ascorbate))
Source identifiers: BiGG DHAOX_c, BiGG DHAOX_h, BiGG DHAOX_m, BiGG GTHDH, BiGG GTHDHu, KEGG R01108, SABIO-RK 1372, ModelSEED rxn00821, ModelSEED rxn17276, ModelSEED rxn33425, VMH GTHDH
MetaNetX MNXR191861
